EC 1.17.1.4: xanthine dehydrogenase (BRENDA) (part 3 of 9)
Reaction: xanthine + NAD+ + H2O = Urate + NADH + H+

Protein in Rattus norvegicus: studied in [Frederiks 2002, Nishino 2005, Maia 2005, Roberts 2007, Hagopian 2007, Maia 2007, Tsujii 2008, Kaminsky 2009, Nishino 2008, Wang 2016]; expression of enzyme in baculovirus-insect cell system, yields a mixture of native dimeric, demolydbo-dimeric and monomeric forms. All forms contain flavin, the monomeric forms lack molybdopterin and the iron-sulfur centers. Monomeric forms require only three electrons for complete reduction [Nishino 2002]; Xdh (P22985) (conversion of oxidoreductatse to oxidase) [Asai 2007]; treated for 7 days with cocaine, or cocaine with a NADPH oxidase inhibitor apocynin, or cocaine with a xanthine oxidoreductase inhibitor allopurinol [Isabelle 2007]; Wistar rats [Sulikowski 2008]; male Wistar rats [Haidari 2009]; male Sprague-Dawley rats, potassium oxonate-induced hyperuricemic rats [Haidari 2008]; male and female Crj:CD(SD)IGS rats and male Sprague-Dawley rats [Shimo 2009]; Xdh (P22985) (cf. EC 1.17.3.2) [Okamoto 2010]; Xdh (P22985) [Nishino 2015]
Reaction and mechanism in Rattus norvegicus: xanthine + NAD+ + H2O = urate + NADH + H+ (mechanism of conversion of dehydrogenase form to oxidase form) [Nishino 2005]; xanthine + NAD+ + H2O = urate + NADH + H+ (reaction mechanism of XOR and binding modes of the substrate xanthine, overview. The oxidative hydroxylation of purine substrates takes place at the molybdenum center. Reducing equivalents introduced there are then transferred via two [2Fe-2S] centers to the FAD cofactor where reduction of the physiological electron acceptors occurs, NAD+ in the case of the dehydrogenase form, XDH, or O2 in the oxidase form, XO, of the enzyme occur) [Okamoto 2010]
Natural substrates and products in Rattus norvegicus: major function of enzyme in liver parenchymal and sinusoidal cells is the production of uric acid as a antioxidant [Frederiks 2002]; NADH oxidation by xanthine oxidoreductase may constitute an important pathway for reactive oxygen species-mediated tissue injuries. Xanthine oxidoreductase and xanthine oxidase catalyze the NADH oxidation, generating O2- radicals and inducing the peroxidation of liposomes, in a NADH and enzyme dependent manner [Maia 2005]; with the supply of molecular oxygen upon reperfusion of ischemic tissues, xanthine oxidoreductase metabolizes xanthine and hypoxanthine to uric acid, free radicals are generated, overview. Decrease in xanthine oxidoreductase expression is one of the beneficial mechanisms of trimetazidine on ischemia/reperfusion injury, preventing the degradation of purine nucleotides during the oxidation of hypoxanthine to xanthine and uric acid and formation of free radicals [Sulikowski 2008]; xanthine + NAD+ + H2O -> urate + NADH + H+ [Kaminsky 2009, Nishino 2008, Haidari 2009, Haidari 2008, Shimo 2009, Wang 2016, Nishino 2015]; hypoxanthine + NAD+ + H2O -> xanthine + NADH + H+ [Nishino 2008]; xanthine dehydrogenase, XDH, can be converted to xanthine oxidase, XO, by a highly sophisticated mechanism, overview. The transition seems to involve a thermodynamic equilibrium between XDH and XO, disulfide bond formation or proteolysis can then lock the enzyme in the XO form. The difference in three-dimensional structures is centered on Ala535. XDH and XO forms are in a thermodynamic equilibrium with a relatively low energy barrier between the two forms [Nishino 2008]; enzyme inhibition by orange juice and hesperetin participates in preventing oxidative stress by enhancing total antioxidant capacity and decreasing lipid peroxidation, overview [Haidari 2009]; hypoxanthine + 2 NAD+ + 2 H2O -> urate + 2 NADH + 2 H+ [Okamoto 2010]; xanthine + NAD+ + H2O -> urate + NADH + H+ (catalytically relevant binding mode of the substrate xanthine, overview) [Okamoto 2010]
Substrates and products in Rattus norvegicus: xanthine + NAD+ + H2O -> urate + NADH + H+ [Asai 2007]; NADH + O2 + H+ -> NAD+ + O2- + H2O2 (xanthine dehydrogenase catalyzes NADH oxidation leading to the formation of one O2- radical and half a H2O2 molecule, at rates three times those observed for xanthine oxidase. NADH efficiently oxidizes xanthine dehydrogenase, but only a great excess of NADH reduces xanthine oxidase) [Maia 2007]; conversion of xanthine oxidoreductase from dehydrogenase to oxidase form occurs in the presence of guanidine-HCl or urea. Both forms are in a thermodynamic equilibrium that can be shifted by disruption of the stabilizing amino acid cluster with a denaturant [Tsujii 2008]; The enzyme catalyzes the oxidation of purines, pterin and aldehydes with NAD+ or NADP+ as electron acceptor, and in some species can be transformed to xanthine oxidase (EC 1.17.3.2, XOD) capable of utilizing oxygen as the electron acceptor [Wang 2016]; purified recombinant wild-type and DELTAC mutant enzymes both exhibit mostly xanthine oxidase activity [Nishino 2015]
Cofactors in Rattus norvegicus: NAD+ [Kaminsky 2009, Nishino 2008, Haidari 2009, Haidari 2008, Shimo 2009, Okamoto 2010, Wang 2016, Nishino 2015]; FAD (the FAD cofactor is open to solvent in XO, but much less accessible in XDH, binding site structure, overview) [Nishino 2008]; molybdenum cofactor (structure-function analysis, mechanism, overview) [Nishino 2008]; molybdenum cofactor (molybdenum-containing enzyme) [Haidari 2009]; FAD (role of Asp428 in the FAD reactivity, overview) [Okamoto 2010]; molybdopterin (cofactor geometry, overview) [Okamoto 2010]; cofactor conformation, binding structure analysis and mechanism, overview [Okamoto 2010]; FAD (a molybdenum-containing flavoprotein) [Wang 2016]; molybdenum cofactor (a molybdenum-containing flavoprotein) [Wang 2016]; cofactor domain amino acid sequence comparisons, overview. XDH consists of 3 redox center domains, XDH consists of 3 redox center domains, one of which contains 2 distinct iron-sulfur clusters ([2Fe-2S]), another that includes a flavin adenine dinucleotide (FAD), and a third that incorporates a sulfurated molybdenum cofactor (Moco). The [2Fe-2S] domain is more conserved than the Moco domain, and the FAD domain is the least conserved one between different species [Wang 2016]; [2Fe-2S]-center (XDH consists of 3 redox center domains, one of which contains 2 distinct iron-sulfur clusters ([2Fe-2S])) [Wang 2016]; FAD (one FAD per enzyme molecule) [Nishino 2015]; molybdopterin (one molybdopterin per enzyme molecule) [Nishino 2015]; [2Fe-2S]-center (two nonidentical [2Fe-2S] clusters designated as Fe/SI and Fe/SII, distinguished by redox potential and EPR signal) [Nishino 2015]
Metals and ions in Rattus norvegicus: Mo (XOR is a molybdenum-containing enzyme) [Haidari 2009]; Iron (two [2Fe-2S] centers) [Okamoto 2010]; Molybdenum (XOR is a molybdenum-containing enzyme, cofactor geometry, overview) [Okamoto 2010]; Fe2+ (in the [2Fe-2S] center) [Wang 2016]; Molybdenum (a molybdenum-containing flavoprotein) [Wang 2016]; Molybdenum (in the molybdopterin cofactor) [Nishino 2015]
Activators (+) in Rattus norvegicus: PD98059 (inhibitor used to block MEK-1/2 kinase, activates the promoter of xanthine oxidoreductase and significantly enhances expression of enzyme induced by insulin, acute phase cytokines, or growth factors) [Roberts 2007]; sodium nitroprusside (i.e. SNP, a NO donor, activates at concentrations of up to 3 mM, preventable by hemoglobin, overview) [Kaminsky 2009]
Inhibitors (-) in Rattus norvegicus: adenine (presence of adenine in liver extracts causes a 45-60% decrease in xanthine oxidase and in xanthine oxidase plus xanthine dehydrogenase activities, removal by dialysis results in recovery of both activities to almost pre-treatment levels) [Hagopian 2007]; allopurinol [Isabelle 2007, Haidari 2008]; Guanidine-HCl (conversion of xanthine oxidoreductase from dehydrogenase to oxidase form occurs in the presence of guanidine-HCl or urea. Both forms are in a thermodynamic equilibrium that can be shifted by disruption of the stabilizing amino acid cluster with a denaturant) [Tsujii 2008]; ammonium acetate (inhibits the enzyme in vivo after injection into the brain, blocked by MK-801, which alone does not affect the enzyme activity itself) [Kaminsky 2009]; allopurinol (shows strong enzyme inhibition and hypouricemic effect) [Haidari 2009]; hesperetin (i.e. 3',5,7-trihydroxy-4'-methoxyflavanone, major flavanone component of orange juice, inhibits hepatic XDH activity and decreases serum uric acid levels, exhibits antioxidative and antihyperuricemic properties) [Haidari 2009]; orange juice inhibits hepatic XDH activity and decreases serum uric acid levels and exhibits antioxidative and antihyperuricemic properties [Haidari 2009]; hypouricemic effects of fresh onion juice and of allopurinol on serum uric acid levels in healthy and hypeuricemic rats, overview [Haidari 2008]; FYX-051 (i.e. 4-(5-pyridin-4-yl-1H-[1, 2, 4]triazol-3-yl)pyridine-2-carbonitrile, a xanthine oxidoreductase inhibitor, that causes xanthine-mediated nephropathy inrats, but not in monkeys, toxicity study, overview) [Shimo 2009]
KM in Rattus norvegicus: steady-state kinetics of DTT-treated and untreated C-terminally truncated enzyme mutant [Nishino 2015]; 0.0052 mM for NAD+ (DTT-treated C-terminally truncated enzyme mutant, pH 7.8, 25°C) [Nishino 2015]
Specific activity in Rattus norvegicus: serum uric acid levels in healthy and hypeuricemic rats, overview [Haidari 2008]
Function in Rattus norvegicus: metabolism (xanthine dehydrogenase is an enzyme form of the xanthine dehydrogenase/oxidase enzyme, XDH, complex, that catalyzes the end step in the purine catabolic pathway and is directly involved in depletion of the adenylate pool in the cell) [Kaminsky 2009]; physiological function (xanthine oxidoreductase catalyzes the oxidation of hypoxanthine to xanthine or xanthine to uric acid in the metabolic pathway of purine degradation) [Nishino 2008]; malfunction (potassium oxonate-induced hyperuricemia can be reduced by oral application of onions reducing serum uric acid levels in hyperuricemic rats. The compound probably does not act via simple enzyme inhibition mechanism) [Haidari 2008]; XOR can adopt its XOR xanthine oxidoreductase form EC 1.17.3.2, and its xanthine dehydrogenase form, XDH, EC 1.17.1.4 [Okamoto 2010]; evolution (XDHs are widely distributed in all eukarya, bacteria and archaea domains, phylogenetic analysis) [Wang 2016]; rat liver XDH can be converted reversibly into active XOD form by forming disulfide bond or irreversibly by limited proteolysis, overview [Wang 2016]; physiological function (XDHs play significant roles in various cellular processes, including purine catabolism and production of reactive oxygen species (ROS) and nitric oxide (NO) in both physiological and pathological contexts) [Wang 2016]; physiological function (mammalian xanthine oxidoreductase can exist in both dehydrogenase and oxidase forms. The C-terminal peptide plays a role in the formation of an intermediate form during the transition between xanthine dehydrogenase and xanthine oxidase. Conversion between the two is implicated in such diverse processes as lactation, anti-bacterial activity, reperfusion injury and a growing number of diseases. The dehydrogenase-oxidase transformation occurs rather readily and the insertion of the C-terminal peptide into the active site cavity of its subunit stabilizes the dehydrogenase form. The intermediate form can be generated (e.g. in endothelial cells) upon interaction of the C-terminal peptide portion of the enzyme with other proteins or the cell membrane. Residues Cys535 and Cys992 are involved in the rapid phase and Cys1316 and Cys1324 in the slow phase of the modification reaction. The irreversible conversion of XDH to XOR by trypsin involves limited proteolysis at the same linker peptide. Triggering events, such as the formation of a disulfide bond between Cys535 and Cys992 or proteolysis of the linker, reorient Phe549 (also a part of the long linker), resulting in disruption of a four amino acid cluster. Arg426 is then released from the cluster and moves the A-loop that blocks the approach of NAD+ to the flavin ring of the FAD moiety, as well as changing the electrostatic environment) [Nishino 2015]
Expression in Rattus norvegicus: down-regulated (trimetazidine causes no significant differences in XOR expression in kidneys without ischemia, whereas the XOR expression in ischemic kidneys is significantly decreased, overview) [Sulikowski 2008]
Localisation in Rattus norvegicus: cytoplasm (parenchymal cells, dehydrogenase activity) [Frederiks 2002]; peroxisome (matrix and core, of parenchymal cells, both oxidase and dehydrogenase activity) [Frederiks 2002]; cytosol [Kaminsky 2009, Nishino 2008, Haidari 2009]
Source tissue in Rattus norvegicus: liver (isolated cells of liver) [Frederiks 2002]; liver [Nishino 2002, Nishino 2005, Maia 2005, Hagopian 2007, Tsujii 2008, Nishino 2008, Haidari 2009, Haidari 2008, Wang 2016, Nishino 2015]; epithelium (lung epithelial cell) [Roberts 2007]; liver (the dehydrogenase form of liver xanthine oxidoreduxtase is intrinsically more efficient at generating superoxide anion radicals than the oxidase form, independently of the reducing substrat) [Maia 2007]; kidney [Sulikowski 2008]; brain [Kaminsky 2009]; forebrain [Kaminsky 2009]; endothelial cell [Nishino 2015]
Post-translational modification in Rattus norvegicus: conversion from dehydrogenase to oxidase by incubation with 4,4-dithiodipyridine [Nishino 2005]
Variants in Rattus norvegicus: C535A (resistant to conversion from dehydrogenase to oxidase by incubation with 4,4-dithiodipyridine) [Nishino 2005]; C535A/C992R (slow conversion from dehydrogenase to oxidase by incubation with 4,4-dithiodipyridine, conversion is blocked by NADH) [Nishino 2005]; C535A/C992R/C1316S (completely resistant to conversion from dehydrogenase to oxidase by incubation with 4,4-dithiodipyridine) [Nishino 2005]; C535A/C992R/C1324S (completely resistant to conversion from dehydrogenase to oxidase by incubation with 4,4-dithiodipyridine) [Nishino 2005]; C992R (resistant to conversion from dehydrogenase to oxidase by incubation with 4,4-dithiodipyridine) [Nishino 2005]; W335A/F336L (mutant oxidoreductase displaying xanthine oxidase activity) [Asai 2007]; C535A/C992R/C1316S (mutation in residues involved in conversion of xanthin dehydrogenase to xanthine oxidase by formation of disulfide bonds. Using guanidine-HCl, the mutant can be converted into the oxidase form) [Tsujii 2008]; C535A/C992R/C1324S (an XDH-locked enzyme mutant that cannot be induced by sulfhydryl reagents to adopt the XO form) [Nishino 2008]; C535A/C992R (site-directed mutagenesis, the mutant activity in the presence of sulfhydryl residue modifiers is very low) [Nishino 2015]; C535A/C992R/C1316S (site-directed mutagenesis, the triple mutant does not undergo conversion from XOR, EC 1.17.3.2, to XDH, EC 1.17.1.4, at all) [Nishino 2015]; C535A/C992R/C1324S (site-directed mutagenesis, the triple mutant does not undergo conversion from XOR, EC 1.17.3.2, to XDH, EC 1.17.1.4, at all) [Nishino 2015]; construction of a variant of the rat liver enzyme that lacks the C-terminal amino acids 1316-1331. The mutant enzymes appears to assume an intermediate form, exhibiting a mixture of dehydrogenase and oxidase activities. The purified mutant protein retains about 50-70% of oxidase activity even after prolonged dithiothreitol treatment. The C-terminal region plays a role in the dehydrogenase to oxidase conversion. In the crystal structure of the protein variant, most of the enzyme stays in an oxidase conformation. But after 15 min of incubation with a high concentration of NADH, the corresponding X-ray structures show a dehydrogenase-type conformation. On the other hand, disulfide formation between Cys535 and Cys992, which can clearly be seen in the electron density map of the crystal structure of the mutant after removal of dithiothreitol, goes in parallel with the complete conversion to oxidase, resulting in structural changes identical to those observed upon proteolytic cleavage of the linker peptide [Nishino 2015]
Subunits in Rattus norvegicus: structural comparison of xanthine dehydrogenase and xanthine oxidase, EC 1.17.3.2, overview [Nishino 2008]; homodimer (the enzyme exists as (alpha)2 form) [Wang 2016]; x * 150000, about, C-terminally truncated mutant enzyme DELTAC, SDS-PAGE [Nishino 2015]; enzyme structure analysis, overview [Nishino 2015]
pH optimum in Rattus norvegicus: 7.4 (assay at) [Haidari 2008]; 7.8 (assay at) [Nishino 2015]
Temperature optimum in Rattus norvegicus: 37 °C (assay at) [Haidari 2008]; 25 °C (assay at) [Nishino 2015]
Thermal stability in Rattus norvegicus: 37 °C (30 min, increase in activity of both xanthine oxidase and xanthine oxidase plus dehydrogenase. No increase in presence of adenine) [Hagopian 2007]
Stability in Rattus norvegicus: conversion of xanthine oxidoreductase from dehydrogenase to oxidase form occurs in the presence of guanidine-HCl or urea. Both forms are in a thermodynamic equilibrium that can be shifted by disruption of the stabilizing amino acid cluster with a denaturant [Tsujii 2008]
Storage in Rattus norvegicus: -20°C, 24 h, activity of both xanthine oxidase and xanthine oxidase plus dehydrogenase is lower in liver extracts with the combined presence of adenine and dithiotreitol/phenylmethylsulfonyl fluoride [Hagopian 2007]
Crystal structure in Rattus norvegicus: mutant C535A/C992R/C1324S [Nishino 2005]; mutant W335A/F336L, showing two similar, but not identical subunits. The cluster involved in conformation-switching is completely disrupted in one subunit, but remains partly associated in the other. Xanthine oxidase and oxidoreductase forms of the mutant are in equilibrium that greatly favors the oxidase form, but upon incubation with dithiothreitol equilibrium is partly shifted towards the oxidoreductase form [Asai 2007]; C535A/C992R/C1324S triple mutant XDH crystal structure analysis [Nishino 2008]; XOR complexed with the artificial substrate 4-[5-pyridine-4-yl-1H-[1,2,4]triazol-3-yl]pyridine-2-carbonitril, FYX-051, crystal structure analysis. Urate complexes of the purified recombinant demolybdo-form of mutant D428A, X-ray diffraction structure determination and analysis at 1.7 A resolution [Okamoto 2010]; crystal structure determination [Wang 2016]; purified recombinant C-terminally truncated mutant enzyme, crystals of the mutant protein are prepared in two ways: (a) crystallization of the protein directly after DTT treatment and (b) crystallization in the presence of DTT followed by extended soaks in mother liquor devoid of DTT to convert most of the protein to the XO form, X-ray diffraction structure determination and analysis at 2.0 A resolution. Comparisons of crystal structures of a stable wild-type XDH enzyme form, the triple mutant C535A/C992R/C1324, and the DELTAC truncated mutant XOR [Nishino 2015]
Cloning in Rattus norvegicus: expression analysis [Sulikowski 2008]; expression of enzyme mutant D428A in Spodoptera frugiperda Sf9 cells via the baculovirus transfection system in mostly the demolybdo-form [Okamoto 2010]; gene xdh, sequence comparisons and phylogenetic analysis, recombinant expression of liver XDH in insect cell system [Wang 2016]
Purification in Rattus norvegicus: adenine may play a role in preventing the dehydrogenase to oxidase conversion during extract preparation, storage, overnight dialysis and heat treatment [Hagopian 2007]; from liver [Nishino 2008]; purification of native XDH [Wang 2016]
Renaturation in Rattus norvegicus: conversion of xanthine oxidoreductase from dehydrogenase to oxidase form occurs in the presence of guanidine-HCl or urea. Both forms are in a thermodynamic equilibrium that can be shifted by disruption of the stabilizing amino acid cluster with a denaturant [Tsujii 2008]
Application in Rattus norvegicus: synthesis (expression of enzyme in baculovirus-insect cell system, yields a mixture of native dimeric, demolydbo-dimeric and monomeric forms. All forms contain flavin, the monomeric forms lack molybdopterin and the iron-sulfur centers. Monomeric forms require only three electrons for complete reduction) [Nishino 2002]; medicine (cocaine-induced cardiac disfunction is associated with an increase in NADPH oxidase and xanthine oxidoreductase activities by 59% and 29%, respectively, and a decrease in catalase activity. Apocynin or allopurinol treatment prevents the cocaine-induced cardiac alteration by restoration of cardiac output, stroke volume and fractional shortening. This is associated with a reduction of the myocardial production of superoxide anions and an enhancement of catalase activity. Apocynin treatment prevents anthine oxidoreductase up-regulation supporting the hypothesis that NADPH oxidase-derived reactive oxygen species play a role in modulating reactive oxygen species production by xanthine oxidoreductase) [Isabelle 2007]; environmental protection (XDHs can find applications in environmental degradation of pollutants like aldehydes and industrial application in nucleoside drugs like ribavirin) [Wang 2016]
Names used in Rattus norvegicus: xanthine oxidoreductase [Sulikowski 2008, Nishino 2008, Shimo 2009, Nishino 2015]; XOR [Sulikowski 2008, Nishino 2008, Okamoto 2010, Nishino 2015]; xanthine:NAD+ oxidoreductase [Kaminsky 2009]; XDH [Nishino 2008, Haidari 2009, Haidari 2008, Okamoto 2010, Wang 2016, Nishino 2015]; XOR can adopt its XOR xanthine oxidoreductase form EC 1.17.3.2, and its xanthine dehydrogenase form, XDH, EC 1.17.1.4 [Okamoto 2010]; xanthine dehydrogenase/oxidase (UniProt) [Nishino 2015]

Protein in Gallus gallus: chicken [Bruguera 1988, Irie 1984, Schopfer 1988, Rajagopalan 1967, Della Corte 1972, Coolbear 1981, Tramper 1979]; studied in [Khobragade 2008, Nishino 2008, Carro 2009b, Settle 2012, Wang 2016]; domesticus, male chicken [Carro 2009a]
Natural substrates and products in Gallus gallus: xanthine + NAD+ + H2O <=> urate + NADH (minimum degree of 1 : 1 for xanthine, 2 : 2 for NAD, 1 : 1 for urate and 1 : 2 for NADH in the xanthine/NAD+ oxidoreductase reaction required) [Bruguera 1988]; xanthine + NAD+ + H2O -> urate + NADH [Irie 1984, Coolbear 1981, Tramper 1979]; xanthine + NAD+ + H2O <=> urate + NADH (xanthine dehydrogenase can be partially reduced in a triphasic reaction by either xanthine or NADH, oxidation of fully, 6-electron-reduced xanthine dehydrogenase by either urate or NAD+ is monophasic and depends on the oxidant concentration; product: NADH-binding to the 2-electron reduced enzyme is implicated in fixing end-point position in reactions involving pyridine nucleotides, urate-binding is involved in fixing end-point reactions involving xanthine and urate) [Schopfer 1988]; xanthine + NAD+ + H2O <=> urate + NADH (ping-pong reaction mechanism) [Rajagopalan 1967]; xanthine + O2 + H2O <=> urate + O2- + 2 H+ (low activity) [Rajagopalan 1967]; xanthine + NAD+ + H2O -> urate + NADH (only dehydrogenase type D present) [Della Corte 1972]; xanthine + O2 + H2O -> urate + O2- + 2 H+ [Della Corte 1972]; hypoxanthine + NAD+ + H+ + O2- + H2O -> xanthine + NADH + H2O2 [Coolbear 1981]; hypoxanthine + NAD+ + H2O -> xanthine + NADH + H+ [Carro 2009a, Nishino 2008]; xanthine + NAD+ + H2O -> urate + NADH + H+ [Carro 2009a, Nishino 2008, Wang 2016]; xanthine dehydrogenase, XDH, can be converted to xanthine oxidase, XO, by a highly sophisticated mechanism, overview. The transition seems to involve a thermodynamic equilibrium between XDH and XO, disulfide bond formation or proteolysis can then lock the enzyme in the XO form. XDH and XO forms are in a thermodynamic equilibrium with a relatively low energy barrier between the two forms [Nishino 2008]; the enzyme is responsible for the synthesis of uric acid, the major end product of the metabolism of nitrogen compounds in birds, uric acid functions as an antioxidant to reduce oxidative stress [Carro 2009b]
Substrates and products in Gallus gallus: NADH + electron acceptor + H2O -> NAD+ + reduced electron acceptor (NADH diaphorase activity with several acceptors) [Rajagopalan 1967]; NADH + electron acceptor + H2O -> NAD+ + reduced electron acceptor (2,6-dichloroindophenol, 3-acetylpyridine-adenine dinucleotide, methylene blue, phenazine methosulfate or trinitrobenzene sulfonate) [Rajagopalan 1967]; xanthine + 2,6-dichlorophenolindophenol + H2O <=> urate + ? (same activity compared to NAD+ as electron acceptor) [Rajagopalan 1967]; xanthine + 3-acetylpyridine-adenine dinucleotide+ + H2O <=> urate + 3-acetylpyridine-adenine dinucleotide(H) (same activity compared to NAD+) [Rajagopalan 1967]; xanthine + 3-acetylpyridine-adenine dinucleotide+ + H2O <=> urate + 3-acetylpyridine-adenine dinucleotide(H) (low reverse activity) [Rajagopalan 1967]; xanthine + methylene blue + H2O <=> urate + reduced methylene blue [Rajagopalan 1967]; xanthine + phenazine methosulfate + H2O <=> urate + ? [Rajagopalan 1967]; xanthine + pyridinealdehyde-NAD+ + H2O <=> urate + pyridinealdehyde-NADH (53% of the activity compared to NAD+, low reverse activity) [Rajagopalan 1967]; xanthine + thio-NAD+ + H2O <=> urate + thio-NADH (same activity compared to NAD+) [Rajagopalan 1967]; xanthine + trinitrobenzenesulfonate + H2O <=> urate + ? [Rajagopalan 1967]; xanthine + NAD+ + H2O -> urate + NADH [Khobragade 2008, Settle 2012]; The enzyme catalyzes the oxidation of purines, pterin and aldehydes with NAD+ or NADP+ as electron acceptor, and in some species can be transformed to xanthine oxidase (EC 1.17.3.2, XOD) capable of utilizing oxygen as the electron acceptor [Wang 2016]
Cofactors in Gallus gallus: FAD (one FAD per hemimolecule) [Bruguera 1988]; NAD+ [Bruguera 1988, Irie 1984, Schopfer 1988, Rajagopalan 1967, Della Corte 1972, Coolbear 1981, Tramper 1979, Carro 2009a, Nishino 2008, Wang 2016]; NADH [Bruguera 1988, Schopfer 1988, Rajagopalan 1967]; FAD (generally viewed as the site at which NADH reacts) [Schopfer 1988]; FAD [Rajagopalan 1967]; molybdoironflavoprotein: 1 : 1 : 4 ratio of molybdenum to FAD to iron [Rajagopalan 1967]; molybdenum cofactor (structure-function analysis, mechanism, overview) [Nishino 2008]; FAD (a molybdenum-containing flavoprotein) [Wang 2016]; molybdenum cofactor (a molybdenum-containing flavoprotein) [Wang 2016]; cofactor domain amino acid sequence comparisons, overview. XDH consists of 3 redox center domains, XDH consists of 3 redox center domains, one of which contains 2 distinct iron-sulfur clusters ([2Fe-2S]), another that includes a flavin adenine dinucleotide (FAD), and a third that incorporates a sulfurated molybdenum cofactor (Moco). The [2Fe-2S] domain is more conserved than the Moco domain, and the FAD domain is the least conserved one between different species [Wang 2016]; [2Fe-2S]-center (XDH consists of 3 redox center domains, one of which contains 2 distinct iron-sulfur clusters ([2Fe-2S])) [Wang 2016]
Metals and ions in Gallus gallus: Iron-sulfur-center [Schopfer 1988]; molybdenum-center (urate, xanthine and 8-bromoxanthine interact with the molybdenum-site of fully reduced xanthine oxidase) [Schopfer 1988]; Fe [Rajagopalan 1967]; Mo [Rajagopalan 1967]; Fe2+ (in the [2Fe-2S] center) [Wang 2016]; Molybdenum (a molybdenum-containing flavoprotein) [Wang 2016]
Activators (+) in Gallus gallus: allopurinol (inhibits xanthine and hypoxanthine oxidation in vivo in intestine and pancreas, but enhances the activity in liver, tissue-dependent effects, overview) [Carro 2009a]
Inhibitors (-) in Gallus gallus: ammeline (competitive inhibition of xanthine oxidation Ki: 0.083 mM, uncompetitive inhibition of NADH oxidation Ki: 0.063 mM) [Rajagopalan 1967]; arsenite (gradual inhibition of xanthine-2,6-dichloroindophenol-activity, paralleled by a corresponding increase of NADH-2,6-dichloroindophenol-activity) [Rajagopalan 1967]; KCN (complete inhibition of xanthine dehydrogenase activity, 70% reduction of diaphorase activity) [Rajagopalan 1967]; methanol (slight inhibition of NAD+ reduction at 1.5 M, rapid inactivation if NAD+ is replaced by 2,6-dichloroindophenol, enhanced NADH diaphorase activity) [Rajagopalan 1967]; NAD+ (competitive inhibition of NADH oxidation, Ki: 0.0143 mM) [Rajagopalan 1967]; Urea (competitive inhibition of xanthine oxidation Ki: 0.28 M, uncompetitive inhibition of NADH oxidation Ki: 1 M) [Rajagopalan 1967]; 6-chloro-2-[3-(4-hydroxyphenyl)-1-phenyl-1-H-pyrazol-4-yl]-chromen-4-one (noncompetitive, Ki-value 0.0011 mg/ml) [Khobragade 2008]; 6-chloro-7-methyl-2-[3-(4-chlorophenyl)-1-phenyl-1-H-pyrazol-4-yl]-chromen-4-one (competitive, Ki-value 0.00022 mg/ml) [Khobragade 2008]; allopurinol (inhibits xanthine and hypoxanthine oxidation in vivo in intestine and pancreas, but enhances the activity in liver, tissue-dependent effects, overview) [Carro 2009a]; allopurinol (XOR activity in liver reduced by allopurinol treatment, no effect in kidney. Birds fed with inosine and allopurinol show lower total XOR activity in liver but no effect in kidney) [Settle 2012]
Ki in Gallus gallus: 6-chloro-2-[3-(4-hydroxyphenyl)-1-phenyl-1-H-pyrazol-4-yl]-chromen-4-one, Ki-value 0.0011 mg/ml, 6-chloro-7-methyl-2-[3-(4-chlorophenyl)-1-phenyl-1-H-pyrazol-4-yl]-chromen-4-one, Ki-value 0.00022 mg/ml, respectively [Khobragade 2008]
KM in Gallus gallus: 0.017 mM for xanthine (pH 7.9, increasing Km with increasing pH) [Tramper 1979]; 0.019 mM for NAD+ (pH 7.9, pH dependence, increasing Km with increasing pH) [Tramper 1979]; 0.035 mM for xanthine (immobilized enzyme preparation, pH 7.9, pH dependence, minimum Km at pH 8.1, increasing values below and above) [Tramper 1979]; 0.054 mM for NAD+ (immobilized enzyme preparation, pH 7.9, pH dependence, minimum Km at pH 8.1, increasing values below and above) [Tramper 1979]; Km-value is 0.0025 mg/ml xanthine [Khobragade 2008]
Specific activity in Gallus gallus: 0.22 µmol/min/mg (pH 7.5, 37°C) [Khobragade 2008]; tissue-dependent enzyme activity, overview [Carro 2009a]; 17.5 µmol/min/mg (pancreas enzyme with allopurinol at 50 mg/kg body weight) [Carro 2009a]; 17.8 µmol/min/mg (pancreas enzyme) [Carro 2009a]; 25.2 µmol/min/mg (intestine enzyme with allopurinol at 50 mg/kg body weight) [Carro 2009a]; 26.6 µmol/min/mg (intestine enzyme) [Carro 2009a]; 29.5 µmol/min/mg (kidney enzyme with allopurinol at 50 mg/kg body weight) [Carro 2009a]; 49.9 µmol/min/mg (kidney enzyme) [Carro 2009a]

References:
[Bruguera 1988] Bruguera, P.; Lopez-Cabrera, A.; Canela, E.I. Kinetic mechanism of chicken liver xanthine dehydrogenase (1988), Biochem. J., 249, 171-178.
[Irie 1984] Irie, S. Subunit constitution of electrophoretically purified xanthine dehydrogenase of avian liver (1984), J. Biochem., 95, 405-412.
[Schopfer 1988] Schopfer, L.M.; Massey, V.; Nishino, T. Rapid reaction studies on the reduction and oxidation of chicken liver xanthine dehydrogenase by the xanthine/urate and NAD/NADH couples (1988), J. Biol. Chem., 263, 13528-13538.
[Rajagopalan 1967] Rajagopalan, K.V.; Handler, P. Purification and properties of chicken liver xanthine dehydrogenase (1967), J. Biol. Chem., 242, 4097-4107.
[Della Corte 1972] Della Corte, E.; Stirpe, F. The regulation of rat liver xanthine oxidase. Involvement of thiol groups in the conversion of the enzyme activity from dehydrogenase (type D) into oxidase (type O) and purification of the enzyme (1972), Biochem. J., 126, 739-745.
[Coolbear 1981] Coolbear, K.P.; Herzberg, G.R.; Brosnan, J.T. Xanthine dehydrogenase in chicken liver: Its subcelluar localization ant its possible role on gluconeogenesis from amino acids (1981), Biochem. Soc. Trans., 9, 394-395.
[Tramper 1979] Tramper, J.; Angelino, S.A.G.F.; Muller, F.; van der Plas, H.C. Kinetics and stability of immobilized chicken liver xanthine dehydrogenase (1979), Biotechnol. Bioeng., 21, 1767-1786.
[Frederiks 2002] Frederiks, W.M.; Vreeling-Sindelarova, H. Ultrastructural localization of xanthine oxidoreductase activity in isolated rat liver cells (2002), Acta Histochem., 104, 29-37.
[Nishino 2002] Nishino, T.; Amaya, Y.; Kawamoto, S.; Kashima, Y.; Okamoto, K. Purification and characterization of multiple forms of rat liver xanthine oxidoreductase expressed in baculovirus-insect cell system (2002), J. Biochem., 132, 597-606.
[Nishino 2005] Nishino, T.; Okamoto, K.; Kawaguchi, Y.; Hori, H.; Matsumura, T.; Eger, B.T.; Pai, E.F. Mechanism of the conversion of xanthine dehydrogenase to xanthine oxidase: identification of the two cysteine disulfide bonds and crystal structure of a non-convertible rat liver xanthine dehydrogenase mutant (2005), J. Biol. Chem., 280, 24888-24894.
[Maia 2005] Maia, L.; Vala, A.; Mira, L. NADH oxidase activity of rat liver xanthine dehydrogenase and xanthine oxidase-contribution for damage mechanisms (2005), Free Radic. Res., 39, 979-986.
[Asai 2007] Asai, R.; Nishino, T.; Matsumura, T.; Okamoto, K.; Igarashi, K.; Pai, E.F.; Nishino, T. Two mutations convert mammalian xanthine oxidoreductase to highly superoxide-productive xanthine oxidase (2007), J. Biochem., 141, 525-534.
[Roberts 2007] Roberts, L.E.; Fini, M.A.; Derkash, N.; Wright, R.M. PD98059 enhanced insulin, cytokine, and growth factor activation of xanthine oxidoreductase in epithelial cells involves STAT3 and the glucocorticoid receptor (2007), J. Cell. Biochem., 101, 1567-1587.
[Hagopian 2007] Hagopian, K. Rat liver xanthine oxidoreductase: effect of adenine on the oxidase and dehydrogenase activities (2007), Ital. J. Biochem., 56, 6-17.
[Maia 2007] Maia, L.; Duarte, R.O.; Ponces-Freire, A.; Moura, J.J.; Mira, L. NADH oxidase activity of rat and human liver xanthine oxidoreductase: potential role in superoxide production (2007), J. Biol. Inorg. Chem., 12, 777-787.
[Khobragade 2008] Khobragade, C.N.; Bodade, R.G.; Shinde, M.S.; Jaju, D.R.; Bhosle, R.B.; Dawane, B.S. Microbial and xanthine dehydrogenase inhibitory activity of some flavones (2008), J. Enzyme Inhib. Med. Chem., 23, 341-346.
[Isabelle 2007] Isabelle, M.; Vergeade, A.; Moritz, F.; Dautreaux, B.; Henry, J.P.; Lallemand, F.; Richard, V.; Mulder, P.; Thuillez, C.; Monteil, C. NADPH oxidase inhibition prevents cocaine-induced up-regulation of xanthine oxidoreductase and cardiac dysfunction (2007), J. Mol. Cell. Cardiol., 42, 326-332.
[Tsujii 2008] Tsujii, A.; Nishino, T. Mechanism of transition from xanthine dehydrogenase to xanthine oxidase: Effect of guanidine-HCl or urea on the activity (2008), Nucleosides Nucleotides Nucleic Acids, 27, 881-887.
[Sulikowski 2008] Sulikowski, T.; Domanski, L.; Ciechanowski, K.; Adler, G.; Pawlik, A.; Safranow, K.; Dziedziejko, V.; Chlubek, D.; Ciechanowicz, A. Effect of trimetazidine on xanthine oxidoreductase expression in rat kidney with ischemia-reperfusion injury (2008), Arch. Med. Res., 39, 459-462.
[Kaminsky 2009] Kaminsky, Y.; Kosenko, C.I.e. Brain purine metabolism and xanthine dehydrogenase/oxidase conversion in hyperammonemia are under control of NMDA receptors and nitric oxide (2009), Brain Res., 1294, 193-201.
[Carro 2009a] Carro, M.D.; Falkenstein, E.; Radke, W.J.; Klandorf, H. Effects of allopurinol on uric acid concentrations, xanthine oxidoreductase activity and oxidative stress in broiler chickens (2009), Comp. Biochem. Physiol. C, 151, 12-17.
[Nishino 2008] Nishino, T.; Okamoto, K.; Eger, B.T.; Pai, E.F.; Nishino, T. Mammalian xanthine oxidoreductase - mechanism of transition from xanthine dehydrogenase to xanthine oxidase (2008), FEBS J., 275, 3278-3289.
[Haidari 2009] Haidari, F.; Ali Keshavarz, S.; Reza Rashidi, M.; Mohammad Shahi, M. Orange juice and hesperetin supplementation to hyperuricemic rats alter oxidative stress markers and xanthine oxidoreductase activity (2009), J. Clin. Biochem. Nutr., 45, 285-291.
[Haidari 2008] Haidari, F.; Rashidi, M.R.; Keshavarz, S.A.; Mahboob, S.A.; Eshraghian, M.R.; Shahi, M.M. Effects of onion on serum uric acid levels and hepatic xanthine dehydrogenase/xanthine oxidase activities in hyperuricemic rats (2008), Pak. J. Biol. Sci., 11, 1779-1784.
[Carro 2009b] Carro, M.D.; Falkenstein, E.; Blemings, K.P.; Klandorf, H. Determination of xanthine oxidoreductase activity in broilers: effect of pH and temperature of the assay and distribution in tissues (2009), Poult. Sci., 88, 2406-2414.
[Shimo 2009] Shimo, T.; Ashizawa, N.; Moto, M.; Matsumoto, K.; Iwanaga, T.; Nagata, O. FYX-051, a xanthine oxidoreductase inhibitor, induces nephropathy in rats, but not in monkeys (2009), Toxicol. Pathol., 37, 438-445.
[Okamoto 2010] Okamoto, K.; Kawaguchi, Y.; Eger, B.; Pai, E.; Nishino, T. Crystal structures of urate bound form of xanthine oxidoreductase: Substrate orientation and structure of the key reaction intermediate (2010), J. Am. Chem. Soc., 132, 17080-17083.
[Settle 2012] Settle, T.; Carro, M.D.; Falkenstein, E.; Radke, W.; Klandorf, H. The effects of allopurinol, uric acid, and inosine administration on xanthine oxidoreductase activity and uric acid concentrations in broilers (2012), Poult. Sci., 91, 2895-2903.
[Wang 2016] Wang, C.H.; Zhang, C.; Xing, X.H. Xanthine dehydrogenase an old enzyme with new knowledge and prospects (2016), Bioengineered, 7, 395-405 .
[Nishino 2015] Nishino, T.; Okamoto, K.; Kawaguchi, Y.; Matsumura, T.; Eger, B.T.; Pai, E.F.; Nishino, T. The C-terminal peptide plays a role in the formation of an intermediate form during the transition between xanthine dehydrogenase and xanthine oxidase (2015), FEBS J., 282, 3075-3090 .